# ygaC to ygaD operon

Organism: Bacillus subtilis 168
Source: SubtiWiki

Genes in order:
1. ygaC (BSU_08680): unknown
2. ygaD (BSU_08690): ABC-type exporter for polymyxin B
